RPL39 (ribosomal protein L39)
Signalling relations curated in SPIKE. Organism: Homo sapiens.

Member of: Ribosomal proteins (family); 60S ribosomal complex (complex)
Interacts with: C1QBP (IP) [PMID 16713569]